A KEGG ortholog group

## Reactions catalysed
  S-Adenosyl-L-methionine + 2-Methoxy-6-all-trans-polyprenyl-1,4-benzoquinol <=> S-Adenosyl-L-homocysteine + 5-Methoxy-2-methyl-3-(all-trans-polyprenyl)benzene-1,4-diol (R09737)
  2-Polyprenyl-6-methoxy-1,4-benzoquinone + S-Adenosyl-L-methionine <=> 2-Polyprenyl-3-methyl-6-methoxy-1,4-benzoquinone + S-Adenosyl-L-homocysteine (R08774)
  2-Hexaprenyl-6-methoxy-1,4-benzoquinone + S-Adenosyl-L-methionine <=> 2-Hexaprenyl-3-methyl-6-methoxy-1,4-benzoquinone + S-Adenosyl-L-homocysteine (R04983)

## Pathways
  Ubiquinone and other terpenoid-quinone biosynthesis (map00130)
  Metabolic pathways (map01100)
  Biosynthesis of secondary metabolites (map01110)
  Biosynthesis of cofactors (map01240)

## Modules
  Ubiquinone biosynthesis, eukaryotes, 4-hydroxybenzoate + polyprenyl-PP => ubiquinone (M00128)

## Diseases
  Coenzyme Q10 deficiency (H00999)

## Functional classification
  Enzymes > 2. Transferases > 2.1  Transferring one-carbon groups > 2.1.1  Methyltransferases > 2.1.1.201  this ortholog

The ortholog described above: 2-methoxy-6-polyprenyl-1,4-benzoquinol methylase
KEGG ortholog K06127
Symbol: COQ5
EC: 2.1.1.201

## Genes in model organisms
  Homo sapiens (human): COQ5
  Mus musculus (house mouse): Coq5
  Drosophila melanogaster (fruit fly): Coq5
  Caenorhabditis elegans (nematode): coq-5
  Saccharomyces cerevisiae (budding yeast): COQ5
  Arabidopsis thaliana (thale cress): AT5G57300
  Rattus norvegicus (rat): Coq5
  Danio rerio (zebrafish): coq5
  Schizosaccharomyces pombe (fission yeast): coq5
  Oryza sativa japonica (Japanese rice): COQ5

## Cross-references
  COG: COG2226
  GO: 0008425

## References
  Barkovich RJ et al. Characterization of the COQ5 gene from Saccharomyces cerevisiae. Evidence for a C-methyltransferase in ubiquinone biosynthesis. J Biol Chem 272:9182-8 (1997) PMID:9083049
